Relations of Homo sapiens INVS in Comparative Toxicogenomics Database, through Pathway Commons
This database curates links between chemicals and genes. Its gene-to-gene pairs are inferred by rule, often only because both genes are linked to the same chemical, so the cited papers may not show a direct effect.

INVS has its expression controlled by INS [PMID 28628672].
INVS is affected by (-)-epigallocatechin 3-gallate [PMID 22079256]; 3-isobutyl-1-methyl-7H-xanthine [PMID 28628672]; 4,4'-sulfonyldiphenol [PMID 31601247]; Glyphosate [PMID 31295307]; Zinc deficiency [PMID 18356318]; aflatoxin B1 [PMID 22100608, 27153756, 30157460]; aristolochic acid A [PMID 33212167]; benzo[a]pyrene [PMID 20064835, 20106945, 21632981]; bisphenol A [PMID 28628672, 29275510, 31601247]; bisphenol F [PMID 28628672]; cadmium atom [PMID 35301059]; copper(II) sulfate [PMID 19549813]; dexamethasone [PMID 28628672]; doxorubicin [PMID 29803840]; fulvestrant [PMID 31601247]; indometacin [PMID 28628672]; methotrexate [PMID 24449571]; potassium chromate [PMID 22079256]; sodium arsenite [PMID 28595984, 29361514]; valproic acid [PMID 28001369, 29154799].